RHEA:25440: (2E,6E)-farnesyl diphosphate = delta-selinene + diphosphate

Left side:
- (2E,6E)-farnesyl diphosphate [2-trans,6-trans-farnesyl diphosphate(3−)]: CHEBI:175763; formula C15H25O7P2, charge -3; SMILES CC(C)=CCC/C(C)=C/CC/C(C)=C/COP(=O)([O-])OP(=O)([O-])[O-]
Right side:
- delta-selinene [δ-selinene]: CHEBI:49278; formula C15H24, charge 0; SMILES CC1=C2C=C(C(C)C)CCC2(C)CCC1
- diphosphate [diphosphate(3−)]: CHEBI:33019; formula HO7P2, charge -3; SMILES O=P([O-])([O-])OP(=O)([O-])O
Reaction SMILES (left to right): CC(C)=CCC/C(C)=C/CC/C(C)=C/COP(=O)([O-])OP(=O)([O-])[O-]>>CC1=C2C=C(C(C)C)CCC2(C)CCC1.O=P([O-])([O-])OP(=O)([O-])O
Status: approved, chemically balanced.
General form of 1 reaction(s):
- (2E,6E)-farnesyl diphosphate = (+)-delta-selinene + diphosphate (RHEA:30423)

Enzymes curated in Swiss-Prot (1 proteins, 1 organisms):
- Cannabis sativa (Hemp) (Marijuana): TPS7FN, Delta-selinene synthase TPS7FN (A0A1V0QSF6; physiological direction left-to-right; experimental; PMID:28355238)

Literature: PMID:9442047
